Possible Homo sapiens genes, matched automatically to the figure's text: SLC7A5, CAT, LAT, SLC1A5, ASL, GLS, AHCY, GPX4

Caption: Common AA metabolic reprogramming in tumor cells. AA metabolic reprogramming is widely involved in the malignant progression of tumors. With the assistance of SLC1A5, Gln is transported intracellularly and catalyzed by GLS to Glu. Then, Glu can not only generate α-KG under the catalysis of GDH and participate in the TCA cycle, but also regenerate Gln under the catalysis of GS. And BCAAs mediated by LAT also generates Glu in the catalysis of BCAT. Arg is transported to cells mediated by CAT. iNOS and ARG are key enzymes in the catabolism of Arg and exert a double-edged effect on the driving of TAMs phenotype and the malignant progression of tumors by competing for the substrate Arg and generating multiple metabolites. Arg generates Orn under the influence of ARG. Orn can not only participate in the urea cycle to generate citrulline, and reproduce the synthesis of Arg under the action of ASS and ASL, but also be catalyzed by ODC to PAs. For Trp metabolic reprogramming, it is involved in the initiation and progression of tumors through the Kyn, 5-HT and indole metabolic pathways. Most Trp is catabolized through the Kyn metabolic pathway. Kyn is formed by TDO and IDO-catalyzed Trp, which is not only an endogenous agonist of AhR, but also further produces 3-HAA and 3-HK to exert biological effects. And 5-HT produced by the breakdown of Trp transduces cellular signals by binding to 5-HTR and is catabolically metabolized by MAO. Exogenously ingested Trp is typically converted to IAA and enters the TME through the bloodstream under the catalysis of the gut microbiota. Met is catalyzed by MAT to produce SAM, and SAM is converted to SAH after the methyl group is delivered to the receptor substrate. SAH can be hydrolyzed to Hcy under the catalysis of adenosine homocysteinase. And Hcy is re-methylated and generates Met through a variety of pathways. Finally, ferroptosis is regulated by iron metabolism, lipid metabolism and the system Xc-/GPX4 pathway. System Xc- regulates GSH synthesis mainly by mediating cystine uptake and Glu output. GPX4 is able to utilize GSH to reduce PUFA-OOH to nontoxic PUFA-OH, thereby protecting cells from ferroptosis. In summary, AA metabolism reprogramming is complex and diverse, and it actively participates in the occurrence and development of tumors. (Gln: glutamine; GLS: glutaminase; GS: glutamine synthetase; SLC: solute carrier; Glu: glutamate; α-KG: α-ketoglutarate; TCA: tricarboxylic acid; GDH: glutamate dehydrogenase; BCAAs: branched-chain amino acids; BCKAs: branched-chain keto acids; BCAT: branched-chain amino acid aminotransferase; LAT: L-type amino acid transporter; Arg: Arginine; ASS: argininosuccinate synthase; ASL: argininosuccinate lyase; CAT: cationic amino acid transporter; ARG: arginase; iNOS: inducible nitric oxide synthase; NO: nitric oxide; Orn: ornithine; PAs: polyamines; ODC: ornithine decarboxylase; Met: Methionine; MAT: methionine adenosyltransferase; SAM: S-adenosylmethionine; SAH: S-adenosylhomocysteine; Hcy: homocysteine; AHCY: adenosylhomocysteinase; Trp: tryptophan; Kyn: kynurenine; 5-HT: 5-hydroxytryptamine; TDO: tryptophan 2,3-dioxygenase; IDO: indoleamine 2,3-dioxygenase; AhR: aryl hydrocarbon receptor; 3-HAA: 3-hydroxyanthranilic acid; 3-HK: 3-hydroxykynurenine; TPH: ryptophan hydroxylase; 5-HTR: 5-hydroxytryptamine receptor; s; 5-HTP: 5-hydroxytryptophan; MAO: monoamine oxidase; IAA: indole-3-acetic acid; IPYA: indole-3-pyruvic acid; 5-HIAA: 5-hydroxyindole acetic acid; GSH: glutathione; GPX: glutathione peroxidase; Cys: cysteine; Gly: glycine; GSSG: glutathione disulfide; PUFA: polyunsaturated fatty acid; AA: amino acid; TME: tumor microenvironment; TAMs: tumor-associated macrophages; ROS: reactive oxygen species)
Paper: Demystifying metabolic‒immune crosstalk: how amino acid metabolic reprogramming shapes the malignant phenotype and macrophage polarization of biliary and pancreatic tumors. Jinglei Zhang, et al. Int J Biol Sci. 2025;21(15). PMC12631177, F1
Pathway figure: Common AA metabolic reprogramming in tumor cells
